# Rex regulon

Organism: Staphylococcus haemolyticus JCSC1435
Source: RegPrecise 3
Regulator type: Transcription factor
Regulation mode: repressor
Size: 22 genes in 11 operons
Method: comparative genomics reconstruction; positions are relative to the first gene's start codon

Regulated operons:
Operon frp
  Sites: TTGTGAATTTATTCACAA at -182 (score 6.2); TTGTTAAAAAATTCACAT at -133 (score 5.6)
  frp (SH0546): NAD(P)H-flavin oxidoreductase
Operon ddh
  Sites: ATGTGAATTTTTTAACAA at -203 (score 5.5); TTGTGAATAAATTCACAA at -154 (score 6.2)
  ddh (SH0545): D-lactate dehydrogenase (EC 1.1.1.28)
Operon arcA-arcD-arcR
  Site: ATGTGAAAACAATCACAT at -76 (score 5.5)
  arcA (SH0367): Arginine deiminase (EC 3.5.3.6)
  arcD (SH0368): Arginine/ornithine antiporter ArcD
  arcR (SH0369): Transcriptional regulator ArcR essential for anaerobic expression of the ADI pathway, Crp/Fnr family
Operon adhB
  Site: TTGTGAAAATATTCACAT at -38 (score 6.1)
  adhB (SH0522): Alcohol dehydrogenase (EC 1.1.1.1), Zn-dependent
Operon srrA-srrB
  Site: TTGCTATTTTTTTCACAA at -101 (score 4.8)
  srrA (SH1424): Staphylococcal respiratory response protein SrrA
  srrB (SH1425): Staphylococcal respiratory response protein SrrB
Operon SH0583
  Site: TTGTGAAAAGTATCACAA at -87 (score 5.7)
  SH0583: conserved hypothetical protein
Operon nasD-nasE-nasF
  Site: TTGTGAAAATCATCACAT at -141 (score 5.6)
  nasD (SH0651): Nitrite reductase [NAD(P)H] large subunit (EC 1.7.1.4)
  nasE (SH0652): Nitrite reductase [NAD(P)H] small subunit (EC 1.7.1.4)
  nasF (SH0653): Uroporphyrinogen-III methyltransferase (EC 2.1.1.107)
Operon narK
  Site: ATGTTCATTTTTTCACAA at -125 (score 4.9)
  narK (SH0661): nitrate-nitrite antiporter
Operon narG-narH-narJ-narI-nreA-nreB-nreC
  Site: ATGTGAAAAATTGTACAA at -91 (score 5.3)
  narG (SH0654): Respiratory nitrate reductase alpha chain (EC 1.7.99.4)
  narH (SH0655): Respiratory nitrate reductase beta chain (EC 1.7.99.4)
  narJ (SH0656): Respiratory nitrate reductase delta chain (EC 1.7.99.4)
  narI (SH0657): Respiratory nitrate reductase gamma chain (EC 1.7.99.4)
  nreA (SH0658): control of nitrate reduction protein NreA
  nreB (SH0659): nitrate respiration regulation two-component system, sensor histidine kinase NreB
  nreC (SH0660): two-component response regulator NreC
Operon lctP
  Site: TTGTGAAAAAGTTCACAA at -161 (score 5.9)
  lctP (SH0691): L-lactate permease
Operon hmp
  Site: TTGTGAATTTAATTACAA at -98 (score 5.7)
  hmp (SH1899): Nitric oxide dioxygenase (EC 1.14.12.17)

Biological process: Energy metabolism
Effector: NADH
Regulator family: Rex
Regulator locus tag: SH0986
Regulog: Rex - Staphylococcaceae
